Curated chemical-gene interactions, Comparative Toxicogenomics Database
Organism: Rattus norvegicus

The compound results in increased activity of protein:
- Ahr (PMID 28669845)

Interactions in context:
- the compound binds to and results in increased activity of AHR protein (PMID 12850102)

Compound: 2,3,7,8-tetrabromodibenzo-4-dioxin (MeSH C066841)
